photon (608 to 666 nm, orange/red) (cpd30507) in ModelSEED biochemistry

Formed in:
- photon (380 to 750 nm, visible spectrum) [third compartment] <=> 4.26984e-05 photon (281 to 306 nm, UVB) [inside] + 0.0882531 photon (406 to 454 nm, indigo/blue) [outside] + 0.187391 photon (378 to 482 nm, violet/blue) [outside] + 0.114958 photon (417 to 472 nm, indigo/blue) [outside] + 0.195815 photon (451 to 526 nm, blue/green) [inside] + 0.185664 photon (608 to 666 nm, orange/red) [outside] + 0.0836165 photon (659 to 684 nm, red) [outside] + 0.0944049 photon (662 to 691 nm, red) [outside] (rxn34330)
- photon (380 to 750 nm, visible spectrum) [third compartment] <=> 0.00912663 photon (281 to 306 nm, UVB) [inside] + 0.107054 photon (406 to 454 nm, indigo/blue) [outside] + 0.224062 photon (378 to 482 nm, violet/blue) [outside] + 0.133592 photon (417 to 472 nm, indigo/blue) [outside] + 0.209677 photon (451 to 526 nm, blue/green) [inside] + 0.171752 photon (608 to 666 nm, orange/red) [outside] + 0.0728979 photon (659 to 684 nm, red) [outside] + 0.0843155 photon (662 to 691 nm, red) [outside] (rxn34331)
- photon (380 to 750 nm, visible spectrum) [third compartment] <=> 1.65225e-05 photon (281 to 306 nm, UVB) [inside] + 0.00999388 photon (406 to 454 nm, indigo/blue) [outside] + 0.0246023 photon (378 to 482 nm, violet/blue) [outside] + 0.0162762 photon (417 to 472 nm, indigo/blue) [outside] + 0.053691 photon (451 to 526 nm, blue/green) [inside] + 0.229913 photon (608 to 666 nm, orange/red) [outside] + 0.127541 photon (659 to 684 nm, red) [outside] + 0.152917 photon (662 to 691 nm, red) [outside] (rxn34332)
- photon (380 to 750 nm, visible spectrum) [third compartment] <=> 0.0226083 photon (281 to 306 nm, UVB) [inside] + 0.152956 photon (406 to 454 nm, indigo/blue) [outside] + 0.231224 photon (378 to 482 nm, violet/blue) [outside] + 0.152106 photon (417 to 472 nm, indigo/blue) [outside] + 0.110378 photon (451 to 526 nm, blue/green) [inside] + 0.159332 photon (608 to 666 nm, orange/red) [outside] + 0.0351273 photon (659 to 684 nm, red) [outside] + 0.037872 photon (662 to 691 nm, red) [outside] (rxn34333)
- photon (380 to 750 nm, visible spectrum) [third compartment] <=> 9.86916e-05 photon (281 to 306 nm, UVB) [inside] + 0.0979155 photon (406 to 454 nm, indigo/blue) [outside] + 0.15074 photon (378 to 482 nm, violet/blue) [outside] + 0.107797 photon (417 to 472 nm, indigo/blue) [outside] + 0.111377 photon (451 to 526 nm, blue/green) [inside] + 0.194659 photon (608 to 666 nm, orange/red) [outside] + 0.0307226 photon (659 to 684 nm, red) [outside] + 0.0313578 photon (662 to 691 nm, red) [outside] (rxn34334)
- photon (380 to 750 nm, visible spectrum) [third compartment] <=> 0.12093 photon (406 to 454 nm, indigo/blue) [inside] + 0.191655 photon (378 to 482 nm, violet/blue) [inside] + 0.134004 photon (417 to 472 nm, indigo/blue) [inside] + 0.190838 photon (451 to 526 nm, blue/green) [outside] + 0.119049 photon (608 to 666 nm, orange/red) [inside] + 0.0401929 photon (659 to 684 nm, red) [inside] + 0.0452113 photon (662 to 691 nm, red) [inside] (rxn34335)
- photon (380 to 750 nm, visible spectrum) [third compartment] <=> 0.0151965 photon (406 to 454 nm, indigo/blue) [inside] + 0.0328055 photon (378 to 482 nm, violet/blue) [inside] + 0.02772 photon (417 to 472 nm, indigo/blue) [inside] + 0.0581938 photon (451 to 526 nm, blue/green) [outside] + 0.242893 photon (608 to 666 nm, orange/red) [inside] + 0.0514568 photon (659 to 684 nm, red) [inside] + 0.0536969 photon (662 to 691 nm, red) [inside] (rxn34336)
- photon (380 to 750 nm, visible spectrum) [third compartment] <=> 4.11266e-05 photon (281 to 306 nm, UVB) [inside] + 0.0754123 photon (406 to 454 nm, indigo/blue) [outside] + 0.117406 photon (378 to 482 nm, violet/blue) [outside] + 0.0830332 photon (417 to 472 nm, indigo/blue) [outside] + 0.0941283 photon (451 to 526 nm, blue/green) [inside] + 0.20333 photon (608 to 666 nm, orange/red) [outside] + 0.0570026 photon (659 to 684 nm, red) [outside] + 0.0643077 photon (662 to 691 nm, red) [outside] (rxn34337)
- photon (380 to 750 nm, visible spectrum) [third compartment] <=> 0.000222204 photon (281 to 306 nm, UVB) [inside] + 0.00711767 photon (406 to 454 nm, indigo/blue) [outside] + 0.0459156 photon (378 to 482 nm, violet/blue) [outside] + 0.0273521 photon (417 to 472 nm, indigo/blue) [outside] + 0.151853 photon (451 to 526 nm, blue/green) [inside] + 0.256809 photon (608 to 666 nm, orange/red) [outside] + 0.0703213 photon (659 to 684 nm, red) [outside] + 0.0753153 photon (662 to 691 nm, red) [outside] (rxn34338)
- photon (380 to 750 nm, visible spectrum) [outside] <=> 0.870291 photon (608 to 666 nm, orange/red) [inside] + 0.274325 photon (659 to 684 nm, red) [inside] + 0.195494 photon (662 to 691 nm, red) [inside] (rxn34339)
- photon (380 to 750 nm, visible spectrum) [outside] <=> 0.265728 photon (608 to 666 nm, orange/red) [inside] + 0.660147 photon (659 to 684 nm, red) [inside] + 0.725321 photon (662 to 691 nm, red) [inside] (rxn34340)
- photon (380 to 750 nm, visible spectrum) [outside] <=> 0.220794 photon (608 to 666 nm, orange/red) [inside] + 0.638343 photon (659 to 684 nm, red) [inside] + 0.733622 photon (662 to 691 nm, red) [inside] (rxn34341)
Consumed in:
- NADPH + H+ + Divinylprotochlorophyllide + photon (608 to 666 nm, orange/red) <=> NADP + Divinyl chlorophyllide a (rxn35391)
- NADPH + monovinyl protochlorophyllide a + photon (608 to 666 nm, orange/red) <=> NADP + Chlorophyllide (rxn35406)